tris(2,3-dibromopropyl)phosphate
Mus musculus, Comparative Toxicogenomics Database, MeSH C012085

Tris(2,3-dibromopropyl)phosphate results in increased activity of protein:
- Nfe2l2 (PMID 30114225)
- Nr1i3 (PMID 30203046)
